# yphA to seaA operon

Organism: Bacillus subtilis 168
Source: SubtiWiki

Genes in order:
1. yphA (BSU_22860): unknown
2. seaA (BSU_22850): unknown

Sigma factor: sigF
